PCGF1 (polycomb group ring finger 1)
Signalling relations curated in SPIKE. Organism: Homo sapiens.

Member of: BCOR (complex); PRC1 (complex)
Interacts with: CALCOCO2 (Y2H) [PMID 16189514, 17145710]